Pathway: lipopolysaccharide biosynthesis
Organism: Bordetella petrii (strain ATCC BAA-461 / DSM 12804 / CCUG 43448 / CIP 107267 / Se-1111R)

Class: Bacterial outer membrane biogenesis

Member: 2-dehydro-3-deoxyphosphooctonate aldolase, gene kdsA (Bpet1801), UniProt A9IIP6, EC 2.5.1.55
  D-arabinose 5-phosphate + phosphoenolpyruvate + H2O = 3-deoxy-alpha-D-manno-2-octulosonate-8-phosphate + phosphate [RHEA:14053]
  Location: Cytoplasm
  Evidence for the pathway: by sequence model
Member: 3-deoxy-manno-octulosonate cytidylyltransferase, gene kdsB (Bpet2672), UniProt A9IQ35, EC 2.7.7.38
  3-deoxy-alpha-D-manno-oct-2-ulosonate + CTP = CMP-3-deoxy-beta-D-manno-octulosonate + diphosphate [RHEA:23448]
  Location: Cytoplasm
  Evidence for the pathway: by sequence model
